Transcriptional repression by nuclear factors

Organism: Drosophila melanogaster
Source: Reactome R-DME-210671

Part of: JAK/STAT pathway

Spatzle (SPZ) dimer binding leads to Toll (TL) receptor homodimerisation and activation.
References, PMID: 16794031

Steps (the source gives no order):

(1) KEN dimer represses transcription
In the nucleus, the BCL6 orthologue, Ken and Barbie (KEN) dimer binds to GAAA sequences of the target gene DNA sequence. These overlap with some STAT92E binding sites and leads to transcription repression.
Reaction: KEN dimer => KEN dimer
Compartment: nucleoplasm
Where:
  KEN dimer = complex of 2 KEN
References, PMID: 16401426, 9770450, 15659391
Follows, from another pathway: Phosphorylated STAT92E dimer transports from the cytosol to the nucleus (in Formation of the activated STAT92E dimer and transport to the nucleus)

(2) SU(VAR)2-10 binds to the phosphorylated STAT92E dimer and inhibits transcription
The negative pathway regulator SU(VAR)2-10 physically interacts with the phosphorylated STAT92E dimer and prevents it from binding to it's pathway target genes and so inhibiting transcription.
SU(VAR)2-10 is a PIAS protein (protein inhibitors of activated STAT) and is also referred to as ZIMP protein.
In vertebrates, PIAS proteins control the duration of JAK/STAT signalling by targeting active STAT for degradation by SUMOlation.
Reaction: SU(VAR)2-10 + Phospho STAT92E dimer => SU(VAR)2-10:Phospho STAT92E:Phospho STAT92E
Compartment: nucleoplasm
Where:
  Phospho STAT92E dimer = complex of 2 Phospho STAT92E
  Phospho STAT92E: with O4'-phospho-L-tyrosine at 711
  SU(VAR)2-10:Phospho STAT92E:Phospho STAT92E = complex of 2 Phospho STAT92E, SU(VAR)2-10
References, PMID: 11390354, 11504941, 10805787, 9388184
Follows, from another pathway: Phosphorylated STAT92E dimer transports from the cytosol to the nucleus (in Formation of the activated STAT92E dimer and transport to the nucleus)

Genes (3): Stat92E, Su(var)2-10, ken